Organism: Bacteroides fragilis (strain ATCC 25285 / DSM 2151 / CCUG 4856 / JCM 11019 / LMG 10263 / NCTC 9343 / Onslow / VPI 2553 / EN-2)

Sub-pathway: pyridoxine 5'-phosphate from D-erythrose 4-phosphate
Step 2 of 5: Erythronate-4-phosphate dehydrogenase, gene pdxB (BF0181), UniProt Q5LIR8, EC 1.1.1.290
  4-phospho-D-erythronate + NAD(+) = (R)-3-hydroxy-2-oxo-4-phosphooxybutanoate + NADH + H(+) [RHEA:18829]
  Location: Cytoplasm
  Evidence for the pathway: by sequence model
Step 3 of 5: Phosphoserine aminotransferase, gene serC (BF2072), UniProt Q5LDN9, EC 2.6.1.52
  O-phospho-L-serine + 2-oxoglutarate = 3-phosphooxypyruvate + L-glutamate [RHEA:14329]
  4-(phosphooxy)-L-threonine + 2-oxoglutarate = (R)-3-hydroxy-2-oxo-4-phosphooxybutanoate + L-glutamate [RHEA:16573]
  Cofactors: pyridoxal 5'-phosphate
  Location: Cytoplasm
  Function: Catalyzes the reversible conversion of 3-phosphohydroxypyruvate to phosphoserine and of 3-hydroxy-2-oxo-4-phosphonooxybutanoate to phosphohydroxythreonine.
  Evidence for the pathway: by sequence model
Step 5 of 5: Pyridoxine 5'-phosphate synthase, gene pdxJ (BF3740), UniProt Q5L912, EC 2.6.99.2
  3-amino-2-oxopropyl phosphate + 1-deoxy-D-xylulose 5-phosphate = pyridoxine 5'-phosphate + phosphate + 2 H2O + H(+) [RHEA:15265]
  Location: Cytoplasm
  Evidence for the pathway: by sequence model

Pathway: pyridoxine 5'-phosphate biosynthesis (cofactor biosynthesis) in Bacteroides fragilis (strain ATCC 25285 / DSM 2151 / CCUG 4856 / JCM 11019 / LMG 10263 / NCTC 9343 / Onslow / VPI 2553 / EN-2).
